Hypoxanthine
Cricetinae, Comparative Toxicogenomics Database, MeSH D019271

Interactions in context:
- XDH protein results in increased reduction of Hypoxanthine (PMID 15932950)
